RNA 3'-5' helicase
EC 5.6.2.6
Class: Isomerases > Isomerases altering macromolecular conformation > Enzymes altering nucleic acid conformation
Systematic name: RNA 3'-5' helicase (ATP-hydrolysing)
Also called: DEAH/RHA protein; DEAH-box protein 2; Prp22p; DHX8; DHX36; CSFV NS3 helicase; nonstructural protein 3 helicase; KOKV helicase; Kokobera virus helicase; hepatitis C virus NS3 protein; DExH protein; MTR4; SKI2; BRR2; SUV3; Rig-I; retinoic-acid-inducible gene I; DbpA

[Reaction]
  n ATP + n H2O + wound RNA = n ADP + n phosphate + unwound RNA

[Substrates]
  ATP; H2O; wound RNA

[Products]
  ADP; phosphate; unwound RNA

[Comment]
  RNA helicases, which participate in nearly all aspects of RNA metabolism, utilize the energy from ATP hydrolysis to unwind RNA. The engine core of helicases is usually made of a pair of RecA-like domains that form an NTP binding cleft at their interface. Changes in the chemical state of the NTP binding cleft (binding of the NTP or its hydrolysis products) alter the relative positions of the RecA-like domains and nucleic acid-binding domains, creating structural motions that disrupt the pairing of the nucleic acid, causing separation and unwinding. Most RNA helicases utilize a mechanism known as canonical duplex unwinding, in which the helicase binds to a single stranded region adjacent to the duplex and then translocates along the bound strand with defined directionality, displacing the complementary strand. Most of these helicases proceed 3' to 5' (type A polarity), but some proceed 5' to 3' (type B polarity - cf. EC 5.6.2.5, RNA 5'-3' helicase), and some are able to catalyse unwinding in either direction [1,3]. Most canonically operating helicases require substrates with single stranded regions in a defined orientation (polarity) with respect to the duplex. A different class of RNA helicases, EC 5.6.2.7, DEAD-box RNA helicase, use a different mechanism and unwind short stretches of RNA with no translocation.

[Orthologs]
  ATP-dependent RNA helicase DHX40 (DHX40, K18711): human DHX40
  pre-mRNA-splicing factor ATP-dependent RNA helicase DHX38/PRP16 (DHX38, PRP16, K12815): human DHX38; budding yeast PRP16; Arabidopsis EMB3011
  ATP-dependent RNA helicase DHX30 (DHX30, K13185): human DHX30
  ATP-dependent RNA helicase DHX33 (DHX33, K17820): human DHX33
  Bovine viral diarrhea virus 1 serine protease NS3 (NS3, K26798)
  antiviral helicase SLH1 (SLH1, K18664): budding yeast SLH1
  3'-5' exoribonuclease HELZ2 (HELZ2, K25165): human HELZ2
  interferon-induced helicase C domain-containing protein 1 (IFIH1, MDA5, K12647): human IFIH1
  ATP-dependent RNA helicase HelY (helY, K03727)
  ATP-dependent RNA helicase DHR2 (DHR2, K14781): budding yeast DHR2
  ATP-dependent RNA helicase YTHDC2 (YTHDC2, K20099): human YTHDC2
  ATP-dependent RNA helicase DHX8/PRP22 (DHX8, PRP22, K12818): human DHX8; budding yeast PRP22; Arabidopsis AT1G26370, AT1G27900, AT3G26560, AT4G01020, AT5G10370
  pre-mRNA-splicing factor ATP-dependent RNA helicase DHX16 (DHX16, K12813): human DHX16; Arabidopsis ESP3, MEE29, AT4G16680
  ATP-dependent RNA helicase DHX34 (DHX34, K20101): human DHX34
  ATP-dependent RNA helicase DDX35 (DHX35, K13117): human DHX35; Arabidopsis AT4G18465
  ATP-dependent RNA helicase DHX57 (DHX57, K13026): human DHX57; budding yeast YLR419W
  pre-mRNA-splicing factor ATP-dependent RNA helicase-like protein PRP2 (PRP2, K12814): budding yeast PRP2
  Hepatitis C virus serine protease / helicase NS3 (NS3, K22273)
  ATP-dependent RNA helicase DHX29 (DHX29, K18995): human DHX29; Arabidopsis AT1G58060
  ATP-dependent RNA/DNA helicase DHX9 (DHX9, K13184): human DHX9
  ATP-dependent RNA helicase HrpB (hrpB, K03579): E. coli hrpB
  pre-mRNA-splicing helicase BRR2 (SNRNP200, BRR2, K12854): human SNRNP200; budding yeast BRR2; Arabidopsis emb1507, AT2G42270
  ATP-dependent RNA helicase DHX36 (DHX36, RHAU, K14442): human DHX36; Arabidopsis NIH, AT1G48650, AT2G01130, HVT1, AT2G35920, ABO6
  ATP-dependent RNA helicase SUPV3L1/SUV3 (SUPV3L1, SUV3, K17675): human SUPV3L1; budding yeast SUV3; Arabidopsis ATSUV3, AT5G39840
  Flavivirus serine protease NS3 catalytic subunit (NS3, K25328)
  pre-mRNA-splicing factor ATP-dependent RNA helicase DHX15/PRP43 (DHX15, PRP43, K12820): human DHX15; budding yeast PRP43; Arabidopsis AT2G47250, AT3G62310, AT5G14900
  ATP-dependent RNA helicase DDX58 (RIGI, DDX58, K12646): human RIGI
  ATP-dependent RNA helicase DHX58 (DHX58, LGP2, K12649): human DHX58
  Poxviridae RNA helicase NPH-II (NPH2, K21505)
  ATP-dependent RNA helicase ISE2 (ISE2, EMB25, K26077): Arabidopsis EMB25
  ATP-dependent RNA helicase DHX37/DHR1 (DHX37, DHR1, K14780): human DHX37; budding yeast ECM16; Arabidopsis FAS4
  ATP-dependent RNA helicase DOB1 (MTR4, SKIV2L2, K12598): human MTREX; budding yeast MTR4; Arabidopsis MTR4, HEN2
  antiviral helicase SKI2 (SKI2, SKIV2L, K12599): human SKIC2; budding yeast SKI2; Arabidopsis AT3G46960
  pre-mRNA-splicing factor ATP-dependent RNA helicase DHX32 (DHX32, K18994): human DHX32
  ATP-dependent helicase Lhr and Lhr-like helicase (lhr, K03724): E. coli lhr
  ATP-dependent RNA helicase DbpA (dbpA, K05591): E. coli dbpA
  ATP-dependent RNA helicase HrpA (hrpA, K03578): E. coli hrpA

[History]
  EC 5.6.2.6 created 2024 (EC 3.6.4.13 created 2009, part incorporated 2024)

[References]
  Rozen F et al. Bidirectional RNA helicase activity of eucaryotic translation initiation factors 4A and 4F. Mol Cell Biol 10:1134-44 (1990) PMID:2304461
  Shuman S. Vaccinia virus RNA helicase. Directionality and substrate specificity. J Biol Chem 268:11798-802 (1993) PMID:8505308
  Lee CG. RH70, a bidirectional RNA helicase, co-purifies with U1snRNP. J Biol Chem 277:39679-83 (2002) PMID:12193588
  Zhang S and Grosse F. Multiple functions of nuclear DNA helicase II (RNA helicase A) in nucleic acid metabolism. Acta Biochim Biophys Sin (Shanghai) 36:177-83 (2004) PMID:15202501
  Diges CM and Uhlenbeck OC. Escherichia coli DbpA is a 3' --> 5' RNA helicase. Biochemistry 44:7903-11 (2005) PMID:15910005
  Frick DN. The hepatitis C virus NS3 protein: a model RNA helicase and potential drug target. Curr Issues Mol Biol 9:1-20 (2007) PMID:17263143
  Schwer B. A conformational rearrangement in the spliceosome sets the stage for Prp22-dependent mRNA release. Mol Cell 30:743-54 (2008) PMID:18570877
  Takahasi K et al. Nonself RNA-sensing mechanism of RIG-I helicase and activation of antiviral immune responses. Mol Cell 29:428-40 (2008) PMID:18242112
  Wang X et al. Degradation of hypomodified tRNA(iMet) in vivo involves RNA-dependent ATPase activity of the DExH helicase Mtr4p. RNA 14:107-16 (2008) PMID:18000032
  Wen G et al. Characterization of classical swine fever virus (CSFV) nonstructural protein 3 (NS3) helicase activity and its modulation by CSFV RNA-dependent RNA polymerase. Virus Res 141:63-70 (2009) PMID:19185595
